PvdO (pvdO, PA2395)

Organism: Pseudomonas aeruginosa PAO1
Location: Unknown
General function: pyoverdine biosynthetic process, response to stimulus, pyoverdine biosynthetic process, pyoverdine biosynthetic process, pyoverdine biosynthetic process

Gene Ontology
Process: pyoverdine biosynthetic process; response to stimulus; pyoverdine biosynthetic process; pyoverdine biosynthetic process; pyoverdine biosynthetic process